2-Oxo-glutaric acid + L-Cysteine-sulfinic acid = L-Glutamic acid + 3-Sulfinyl-pyruvic acid ( Methionine and Cysteine metabolism )
Source: INOH, through Pathway Commons. Organism: Homo sapiens.
Genes (2): GOT1, GOT2
Small molecules (4): 2-Oxo-glutaric acid; 3-sulfino-L-alanine; 3-sulfinylpyruvic acid; L-glutamic acid
The pairs below are inferred automatically from reactions and complexes. Any citations are for those, not for the pair itself. Where INOH names a whole class, such as kinases, every member is listed, tested or not.

Relations between its molecules:
- Each of 2-Oxo-glutaric acid, L-glutamic acid, 3-sulfino-L-alanine, 3-sulfinylpyruvic acid is consumed under control of GOT1, GOT2.
- Each of 2-Oxo-glutaric acid, 3-sulfino-L-alanine is used to produce 3-sulfinylpyruvic acid, L-glutamic acid.
- Each of L-glutamic acid, 3-sulfinylpyruvic acid is used to produce 2-Oxo-glutaric acid, 3-sulfino-L-alanine.
- Each of GOT1, GOT2 controls production of 2-Oxo-glutaric acid, 3-sulfino-L-alanine, L-glutamic acid; 3-sulfinylpyruvic acid [PMID 3346220].
- 2-Oxo-glutaric acid reacts with 3-sulfino-L-alanine.
- L-glutamic acid reacts with 3-sulfinylpyruvic acid.